# The TMEM18 (TMEM18) Family (TC 9.B.228)

Transporter Classification Database family. Class 9: Incompletely Characterized Transport Systems; subclass 9.B: Putative transport proteins. 6 transport systems.

9.B.228.1.1  TMEM18 of 140 aas and 4 TMSs. It shows a concerved motif with TC# 2.A.1.40.1: 48- YRLQ-GH-LCL-IL -62. Implicated in obesety of mice (Larder et al. 2017).
  Example: TMEM18 of Homo sapiens
  Protein: TMEM18 (Q96B42) - Transmembrane protein 18 - Homo sapiens (Human) - 3 TMS - Cytoplasm

9.B.228.1.2  TMEM18 of 3 or 4 TMSs.
  Example: TMEM18 of Arabidopsis thaliana (Mouse-ear cress)
  Protein: AT1G34350 (F4HUY1) - Tmem18 - Arabidopsis thaliana (Mouse-ear cress) - 3 TMS

9.B.228.1.3  Uncharacterized protein of 159 aas and 3 TMSs.
  Example: UP of Galdieria sulphuraria (Red alga)
  Protein: Gasu_10020 (M2XP40) - Uncharacterized protein - Galdieria sulphuraria (Red alga) - 3 TMS

9.B.228.1.4  Uncharacterized protein of 206 aas and 3 TMSs.
  Example: UP of Trypanosoma cruzi
  Protein: Q4DMY3 - Uncharacterized protein - Trypanosoma cruzi (strain CL Brener) - 3 TMS

9.B.228.1.5  Uncharacterized protein of 205 aas and 4 TMSs.
  Example: UP of Leishmania major
  Protein: LMJF_32_3730 (Q4Q4P9) - Uncharacterized protein - Leishmania major - 4 TMS

9.B.228.1.6  Uncharacterized protein of 159 aas and 3 TMSs.
  Example: UP of Tulasnella calospora
  Protein: KIO23915.1 - hypothetical protein M407DRAFT_244605 - Tulasnella calospora MUT 4182 - 3 TMS